Pathway figure: The structure of the methionine cycle and transsulfuration pathway as described by the mathematical model
Paper: Mathematical Modeling of the Methionine Cycle and Transsulfuration Pathway in Individuals with Autism Spectrum Disorder. Troy Vargason, et al. J Theor Biol. ;416:28-37. PMC5293619, Figure 1

Caption: The structure of the methionine cycle and transsulfuration pathway as described by the mathematical model. Met: methionine, SAM: S-adenosylmethionine, SAH: S-adenosylhomocysteine, H-Cys: homocysteine, Cys: cysteine, Glut-Cys: glutamylcysteine, GSH: glutathione, GSSG: glutathione disulfide. The p variables represent participant-specific rate parameters, while the f variables correspond to flux rate constants. Variable u is a zero-order, participant-dependent methionine influx used to keep the system at steady state.
